Organism: Histophilus somni (strain 129Pt) (Haemophilus somnus)

Sub-pathway: D-ribose 5-phosphate from D-ribulose 5-phosphate (non-oxidative stage)
Step 1 of 1: Ribose-5-phosphate isomerase A, gene rpiA (HS_0123), UniProt Q0I101, EC 5.3.1.6
  aldehydo-D-ribose 5-phosphate = D-ribulose 5-phosphate [RHEA:14657]
  Function: Catalyzes the reversible conversion of ribose-5-phosphate to ribulose 5-phosphate.
  Evidence for the pathway: by sequence model

Sub-pathway: D-glyceraldehyde 3-phosphate and beta-D-fructose 6-phosphate from D-ribose 5-phosphate and D-xylulose 5-phosphate (non-oxidative stage)
Step 2 of 3: Transaldolase, gene tal (HS_0204), UniProt Q0I1U0, EC 2.2.1.2
  D-sedoheptulose 7-phosphate + D-glyceraldehyde 3-phosphate = D-erythrose 4-phosphate + beta-D-fructose 6-phosphate [RHEA:17053]
  Location: Cytoplasm
  Function: Transaldolase involved in the non-oxidative phase in the pentose phosphate pathway. Catalyzes the reversible conversion of sedoheptulose-7-phosphate and D-glyceraldehyde 3-phosphate into erythrose-4-phosphate and beta-D-fructose 6-phosphate. Transaldolase is important for the balance of metabolites in the pentose-phosphate pathway.
  Evidence for the pathway: by sequence model

Pathway: pentose phosphate pathway (carbohydrate degradation) in Histophilus somni (strain 129Pt) (Haemophilus somnus).
